PLK1 signaling events
Signed pathway graph from NCI-PID. Organism: Homo sapiens.

mitosis activates or gives rise to (+) GRASP65/GM130/RAB1/GTP; PLK1; TPT1; FBXO5; TPX2; Kizuna; SGOL1; Aurora A
mitosis promotes (+) proteasomal ubiquitin-dependent protein catabolic process (process)
anaphase activates or gives rise to (+) ECT2
anaphase promotes (+) proteasomal ubiquitin-dependent protein catabolic process (process); spindle elongation (process)
mitotic prometaphase activates or gives rise to (+) Cohesin/SA2; NUDC; BUBR1
prophase activates or gives rise to (+) CDC25C; SGOL1
G2 phase of mitotic cell cycle activates or gives rise to (+) CDC14B; PLK1
G2/M transition DNA damage checkpoint activates or gives rise to (+) CLASPIN; PLK1
TUBG1 is released or formed from NLP/gamma Tubulin
TUBG1 promotes (+) spindle assembly (process)
CDC25B activates or gives rise to (+) Cyclin B1/CDK1
Cenexin 1 activates or gives rise to (+) PLK1
DNA damage activates or gives rise to (+) CDC14B
CDC14B activates or gives rise to (+) APC/C/HCDH1
APC/C/HCDH1 activates or gives rise to (+) APC/C/HCDH1
APC/C/HCDH1 promotes (+) proteasomal ubiquitin-dependent protein catabolic process (process)
INCENP activates or gives rise to (+) BUB1
PAK1 activates or gives rise to (+) PLK1
PPP1CB/MYPT1 activates or gives rise to (+) PLK1
RhoA/GTP activates or gives rise to (+) ROCK2
beta TrCP1-2 promotes (+) proteasomal ubiquitin-dependent protein catabolic process (process)
interphase activates or gives rise to (+) PLK1
metaphase activates or gives rise to (+) PLK1
Cyclin B1/CDK1 activates or gives rise to (+) FBXO5; GRASP65/GM130/RAB1/GTP; WEE1; BUB1; BUBR1; Cyclin B1/CDK1; ERCC6L
Cyclin B1/CDK1 promotes (+) G2/M transition of mitotic cell cycle (process)
BUB1 activates or gives rise to (+) PP2A-alpha B56; PLK1
PP2A-alpha B56 inhibits (-) SGOL1
GRASP65/GM130/RAB1/GTP activates or gives rise to (+) GRASP65/GM130/RAB1/GTP
Aurora A activates or gives rise to (+) PLK1
C13orf34 promotes (+) proteasomal ubiquitin-dependent protein catabolic process (process)
Aurora A/BORA is a complex of C13orf34, Aurora A
Aurora A/BORA activates or gives rise to (+) PLK1
MKLP2/PLK1 is a complex of anaphase, PLK1, KIF20A
MKLP2/PLK1 promotes (+) microtubule-based process (process); cytokinesis (process)
MLF1IP is released or formed from PLK1/PBIP1
MLF1IP promotes (+) proteasomal ubiquitin-dependent protein catabolic process (process)
PLK1/PBIP1 is a complex of prophase, MLF1IP, PLK1
PLK1/PBIP1 activates or gives rise to (+) MAD2
PLK1/PBIP1 promotes (+) chromosome segregation (process)
PLK1 is released or formed from metaphase, PLK1/PBIP1
PLK1 activates or gives rise to (+) CLASPIN; ECT2; NUDC; FBXO5; TPX2; Cohesin/SA2; Kizuna; Aurora A; BUBR1; SGOL1; TPT1; APC/C/CDC20; WEE1; ROCK2; CENPE; C13orf34; CDC25C; KIF2A; Hec1/SPC24
PLK1 promotes (+) spindle elongation (process); regulation of mitotic centrosome separation (process); Golgi organization (process); proteasomal ubiquitin-dependent protein catabolic process (process); spindle assembly (process)
KIF2A promotes (+) positive regulation of microtubule depolymerization (process)
PICH/PLK1 is a complex of PLK1, ERCC6L
ROCK2 promotes (+) cytokinesis (process)
WEE1 activates or gives rise to (+) Cyclin B1/CDK1
WEE1 promotes (+) proteasomal ubiquitin-dependent protein catabolic process (process)
APC/C/CDC20 promotes (+) proteasomal ubiquitin-dependent protein catabolic process (process)
GRASP65/GM130/RAB1/GTP/PLK1 is a complex of PLK1, GRASP65/GM130/RAB1/GTP
GRASP65/GM130/RAB1/GTP/PLK1 suppresses (-) G2/M transition of mitotic cell cycle (process)
TPT1 promotes (+) microtubule cytoskeleton organization (process)
PLK1/PRC1-2 is a complex of KIF20A, anaphase, PRC1-2, PLK1
PLK1/PRC1-2 promotes (+) cytokinesis (process)
SGOL1 suppresses (-) regulation of centriole-centriole cohesion (process)
BUBR1 promotes (+) regulation of attachment of spindle microtubules to kinetochore (process)
Kizuna promotes (+) spindle stabilization (process)
Cohesin/SA2 activates or gives rise to (+) Cohesin/SA2
NLP is released or formed from PLK1, mitosis, NLP/gamma Tubulin
FBXO5 promotes (+) proteasomal ubiquitin-dependent protein catabolic process (process)
NUDC activates or gives rise to (+) PLK1
NUDC promotes (+) metaphase plate congression (process)
CLASPIN promotes (+) proteasomal ubiquitin-dependent protein catabolic process (process)

Genes (30): APC, BORA, BUB1, BUB1B, CDC14B, CDC20, CDC25B, CDC25C, CDK1, CENPE, CENPU, ECT2, ERCC6L, FBXO5, INCENP, KIF20A, KIF2A, KIZ, NINL, NUDC, PAK1, PLK1, PPP1CB, ROCK2, SGO1, SPC24, TPT1, TPX2, TUBG1, WEE1